Planar Cell Polarity Pathway – Coordinating morphogenetic cell behaviors with embryonic polarity
Planar Cell Polarity Pathway – Coordinating morphogenetic cell behaviors with embryonic polarity. Ryan S. Gray, et al. Dev Cell. ;21(1):120-133. PMC3166557, F2

The divergence of canonical Wnt/β-catenin signaling or non-canonical Fz/PCP signaling relies on Dvl protein. The canonical arm of Dvl activation is downstream of Wnt and may involve Frizzled (Fz) co-receptors such as LRP. This activation serves to inhibit the β-catenin destruction complex of GSK-3β, Axin and APC, leading to β-catenin dependent transcription in the nucleus. Fz/PCP signaling is activated due to the interaction of Wnt/Fz/Dvl complex at the membrane. This can result in activation of effectors of the Actin cytoskeleton. Interactions between apically localized Celsr/Vang and Celsr/Fz heterodimers are proposed to propagate planar polarity between neighboring cells. The PCP co-factors, Glypican4/kynpek, Ptk7 and Ror2 provide additional regulation of PCP signals in vertebrates. A Wnt5a dependent Ror2/Fz interaction promotes phosphorylation of Vang protein, which may promote anterior Vangl accumulation. Parallel mechanisms of Ptk7 can promote membrane recruitment of Dvl through RACK1, or independent of RACK1 via interaction with Fz. Anterior localized Pk inhibits Dvl accumulation at the anterior cell edge. PCP signaling is necessary for posterior localization of the MTOC or basal body structures. The PCP effector genes, Fuz, Intu, and Fritz, support distinct aspects of ciliogenesis.

Text mining of the figure suggests these Homo sapiens genes: WNT1, VANGL2, WNT11, DAAM1, RHO, APC, ROR2, CTNNB1, RACK1, PTK7
Text mining of the figure suggests these Mus musculus genes: Wnt1, Vangl2, Wnt11, Daam1, Rho, Apc, Ror2, Ctnnb1, Rack1, Ptk7
